MNXR161769: Phospholipid: diacylglycerol acyltransferase (14:0/14:0/16:1(9Z))

Reaction: 1-22:6(4Z,7Z,10Z,13Z,16Z,19Z)-2-lysophosphatidylethanolamine (MNXM1091658) + Triacylglycerol (14:0/14:0/16:1(9Z)) (MNXM1094158) = Phosphatidylethanolamine(22:6(4Z,7Z,10Z,13Z,16Z,19Z)/16:1(9Z)) (MNXM1093913) + 1,2 ditetradecanoylglycerol (MNXM2902)
Not balanced or not checked.

The same reaction in each source database:
- BiGG PLDAGAT_MYRS_MYRS_HDE_PE_15_c (Phospholipid: diacylglycerol acyltransferase (14:0/14:0/16:1(9Z))): 1-22:6(4Z,7Z,10Z,13Z,16Z,19Z)-2-lysophosphatidylethanolamine + Triacylglycerol (14:0/14:0/16:1(9Z)) = 1,2-Diacyl-sn-glycerol (ditetradecanoyl, n-C14:0) + Phosphatidylethanolamine(22:6(4Z,7Z,10Z,13Z,16Z,19Z)/16:1(9Z))
